A KEGG ortholog group

Reactions catalysed
* L-2-Aminoadipate + alpha-Aminoadipate carrier protein LysW + ATP <=> LysW-gamma-L-alpha-aminoadipate + ADP + Orthophosphate (R09775)

Pathways
* Lysine biosynthesis (map00300)
* Metabolic pathways (map01100)
* 2-Oxocarboxylic acid metabolism (map01210)
* Biosynthesis of amino acids (map01230)

Modules
* Lysine biosynthesis, mediated by LysW, 2-aminoadipate => lysine (M00031)

Functional classification
* Enzymes > 6. Ligases > 6.3  Forming carbon-nitrogen bonds > 6.3.2  Acid-D-amino-acid ligases (peptide synthases) > 6.3.2.43  [amino-group carrier protein]---L-2-aminoadipate ligase

The ortholog described above: [lysine-biosynthesis-protein LysW]---L-2-aminoadipate ligase
KEGG ortholog K05827
Symbol: lysX
EC: 6.3.2.43

Cross-references
* COG: COG0189

References
* Horie A et al. Discovery of proteinaceous N-modification in lysine biosynthesis of Thermus thermophilus. Nat Chem Biol 5:673-9 (2009) doi:10.1038/nchembio.198
* Ouchi T et al. Lysine and arginine biosyntheses mediated by a common carrier protein in Sulfolobus. Nat Chem Biol 9:277-83 (2013) doi:10.1038/nchembio.1200
